Wnt/Beta-catenin signaling: a multifunctional target for neuroprotective and regenerative strategies in Parkinson’s disease
The Wnt/β-catenin signaling: a multifunctional target for neuroprotective and regenerative strategies in Parkinson’s disease. Annalucia Serafino, et al. Neural Regen Res. 2023 Feb;18(2):306-308. PMC9396482, F1

Schematic representation of the Wnt/β-catenin pathway in the CNS (A) and multiple strategies of targeting the Wnt/β-catenin signaling in cellular and pharmacological therapies for PD (B).(A) In intact midbrain, Wnt/β-cat signaling functions as a microenvironmental sensor that balances cell survival and death. Wnt ligands (Wnt1, Wnt2, Wnt3, Wnt3a, Wnt8, and Wnt8a), upon the binding to the Fzd receptor and the LRP5/6 co-receptors, activate the pathway (Wnt-ON) by blocking the GSK-3β-induced phosphorylation and degradation of β-catenin at the proteasome. Stabilized β-catenin accumulates in the cytoplasm and translocates into the nucleus where, by acting as a co-activator for TCF/LEF-mediated transcription, it triggers the expression of target genes involved in neuroprotection, neuron survival and plasticity, and neural differentiation. Conversely, negative regulators of Wnt signaling, such as SFRPs or DKK, oxidative stress, inflammation, neurotoxic agents, growth factor deprivation, or aging antagonize the Wnt/β-catenin signaling in neurons. In this state of Wnt-OFF, the β-catenin excess is rapidly phosphorylated by GSK-3β at the APC/axin/GSK-3β destruction complex, and then subjected to ubiquitin-proteasomal degradation. As a consequence, the transcription of Wnt target genes involved in neuron survival is inhibited. The main pharmacological approaches targeting the signaling for achieving beneficial effect in PD are highlighted in dotted rectangles. (B) In cell-based therapies, Wnt/β-catenin signaling activators can improve in vitro the differentiation of pluripotent stem cells or iPSCs towards dopaminergic neurons before cell transplantation, or regulate the maturation and functions of transplanted dopaminergic progenitors/neurons. Activation of the signaling in stem cells and glial cells by drugs modulating the signaling might increase the content of neurite growth-promoting factors in the released secretome both in vitro, useful for exogenous secretome administration, and in vivo. In the pharmacological approaches, molecules able of selectively modulating different events of the Wnt/β-catenin signaling can be neuroprotective, by acting on both neurons and glial cells, and promoting dopaminergic differentiation of endogenous neural stem cells, thus improving neuro-restoration in PD. APC: Adenomatous polyposis coli; β-TrCP: E3 ubiquitin ligase; CBP: CREB-binding protein; CK: casein kinase; CNS: central nervous system; DKK: Dickkopf; Dvl: Dishevelled; Fzd: frizzled; GBP: GSK3-binding protein; GSK: glycogen synthase kinase; iPSCs: induced pluripotent stem cells; LEF: lymphoid enhancer factor; LRP: LDL receptor-related protein; PD: Parkinson’s disease; SFRPs: secreted frizzled-related proteins; TCF: T-cell factor; ub: ubiquitination.

Text mining of the figure suggests these Homo sapiens genes: APC, DKK1, CAT, WNT1, CNP
